Organism: Saccharomyces cerevisiae S288C
Source: Gene Ontology annotations (SGD)

Activated targets (2):
- DDI3 (S000001833), cyanamide hydratase: target of positive regulation of transcription by RNA polymerase II, mutant phenotype, during or as part of cyanamide metabolic process, PMID 35809138
- DDI2 (S000005279), cyanamide hydratase: target of positive regulation of transcription by RNA polymerase II, mutant phenotype, during or as part of cyanamide metabolic process, PMID 35809138

Regulon: FZF1 regulon
Regulator gene: S000003223, Fzf1p
